iECSF_1327: Cell Envelope Biosynthesis
Organism: Escherichia coli SE15
135 reactions and 54 genes.

reaction | equation | compartment | EC | gene rule | PMID
3OAR40: 3-oxoacyl-[acyl-carrier-protein] reductase (n-C4:0) | Acetoacetyl-ACP + H+ + NADPH <=> (3R)-3-Hydroxyacyl-[acyl-carrier protein] + NADP+ | cytosol | 1.1.1.100 | ECSF_0992 | -
3HAD40: 3-hydroxyacyl-[acyl-carrier-protein] dehydratase (n-C4:0) | (3R)-3-Hydroxyacyl-[acyl-carrier protein] => But-2-enoyl-[acyl-carrier protein] + H2O | cytosol | 4.2.1.58 | ECSF_0868 or ECSF_0195 | -
EAR40x: Enoyl-[acyl-carrier-protein] reductase (NADH) (n-C4:0) | But-2-enoyl-[acyl-carrier protein] + H+ + NADH => Butyryl-ACP (n-C4:0ACP) + NAD+ | cytosol | 2.3.1.- | ECSF_1272 | -
3OAS60: 3-oxoacyl-[acyl-carrier-protein] synthase (n-C6:0) | Butyryl-ACP (n-C4:0ACP) + H+ + Malonyl-[acyl-carrier protein] => 3-Oxohexanoyl-[acyl-carrier protein] + Acyl carrier protein + CO2 | cytosol | 2.3.1.86 | ECSF_0994 or ECSF_2200 | -
3OAR60: 3-oxoacyl-[acyl-carrier-protein] reductase (n-C6:0) | 3-Oxohexanoyl-[acyl-carrier protein] + H+ + NADPH <=> (R)-3-Hydroxyhexanoyl-[acyl-carrier protein] + NADP+ | cytosol | 2.3.1.86, 2.3.1.-, 2.3.1.85, 1.1.1.100 | ECSF_0992 | -
3HAD60: 3-hydroxyacyl-[acyl-carrier-protein] dehydratase (n-C6:0) | (R)-3-Hydroxyhexanoyl-[acyl-carrier protein] => H2O + Trans-Hex-2-enoyl-[acyl-carrier protein] | cytosol | 2.3.1.85, 4.2.1.58, 2.3.1.86, 4.2.1.59, 2.3.1.- | ECSF_0868 or ECSF_0195 | -
EAR60x: Enoyl-[acyl-carrier-protein] reductase (NADH) (n-C6:0) | H+ + NADH + Trans-Hex-2-enoyl-[acyl-carrier protein] => Hexanoyl-ACP (n-C6:0ACP) + NAD+ | cytosol | 2.3.1.- | ECSF_1272 | -
3OAS80: 3-oxoacyl-[acyl-carrier-protein] synthase (n-C8:0) | H+ + Hexanoyl-ACP (n-C6:0ACP) + Malonyl-[acyl-carrier protein] => 3-Oxooctanoyl-[acyl-carrier protein] + Acyl carrier protein + CO2 | cytosol | 2.3.1.86 | ECSF_2200 or ECSF_0994 | -
3OAR80: 3-oxoacyl-[acyl-carrier-protein] reductase (n-C8:0) | 3-Oxooctanoyl-[acyl-carrier protein] + H+ + NADPH <=> (R)-3-Hydroxyoctanoyl-[acyl-carrier protein] + NADP+ | cytosol | 2.3.1.86, 2.3.1.-, 2.3.1.85, 1.1.1.100 | ECSF_0992 | -
3HAD80: 3-hydroxyacyl-[acyl-carrier-protein] dehydratase (n-C8:0) | (R)-3-Hydroxyoctanoyl-[acyl-carrier protein] => H2O + Trans-Oct-2-enoyl-[acyl-carrier protein] | cytosol | 2.3.1.85, 4.2.1.58, 2.3.1.86, 4.2.1.61, 4.2.1.59, 2.3.1.- | ECSF_0868 or ECSF_0195 | -
EAR80x: Enoyl-[acyl-carrier-protein] reductase (NADH) (n-C8:0) | H+ + NADH + Trans-Oct-2-enoyl-[acyl-carrier protein] => NAD+ + Octanoyl-ACP (n-C8:0ACP) | cytosol | 2.3.1.- | ECSF_1272 | -
3OAS100: 3-oxoacyl-[acyl-carrier-protein] synthase (n-C10:0) | H+ + Malonyl-[acyl-carrier protein] + Octanoyl-ACP (n-C8:0ACP) => 3-Oxodecanoyl-[acyl-carrier protein] + Acyl carrier protein + CO2 | cytosol | 2.3.1.86 | ECSF_2200 or ECSF_0994 | -
3OAR100: 3-oxoacyl-[acyl-carrier-protein] reductase (n-C10:0) | 3-Oxodecanoyl-[acyl-carrier protein] + H+ + NADPH <=> (R)-3-Hydroxydecanoyl-[acyl-carrier protein] + NADP+ | cytosol | 2.3.1.86, 2.3.1.-, 2.3.1.85, 1.1.1.100 | ECSF_0992 | -
3HAD100: 3-hydroxyacyl-[acyl-carrier-protein] dehydratase (n-C10:0) | (R)-3-Hydroxydecanoyl-[acyl-carrier protein] => H2O + Trans-Dec-2-enoyl-[acyl-carrier protein] | cytosol | 2.3.1.85, 4.2.1.58, 4.2.1.60, 2.3.1.86, 4.2.1.61, 4.2.1.59, 2.3.1.- | ECSF_0868 or ECSF_0195 | -
EAR100x: Enoyl-[acyl-carrier-protein] reductase (NADH) (n-C10:0) | H+ + NADH + Trans-Dec-2-enoyl-[acyl-carrier protein] => Decanoyl-ACP (n-C10:0ACP) + NAD+ | cytosol | 2.3.1.- | ECSF_1272 | -
3OAS120: 3-oxoacyl-[acyl-carrier-protein] synthase (n-C12:0) | Decanoyl-ACP (n-C10:0ACP) + H+ + Malonyl-[acyl-carrier protein] => 3-Oxododecanoyl-[acyl-carrier protein] + Acyl carrier protein + CO2 | cytosol | 2.3.1.86 | ECSF_0994 or ECSF_2200 | -
3OAR120: 3-oxoacyl-[acyl-carrier-protein] reductase (n-C12:0) | 3-Oxododecanoyl-[acyl-carrier protein] + H+ + NADPH <=> (R)-3-Hydroxydodecanoyl-[acyl-carrier protein] + NADP+ | cytosol | 2.3.1.86, 2.3.1.-, 2.3.1.85, 1.1.1.100 | ECSF_0992 | -
3HAD120: 3-hydroxyacyl-[acyl-carrier-protein] dehydratase (n-C12:0) | (R)-3-Hydroxydodecanoyl-[acyl-carrier protein] => H2O + Trans-Dodec-2-enoyl-[acyl-carrier protein] | cytosol | 2.3.1.85, 4.2.1.58, 4.2.1.60, 2.3.1.86, 4.2.1.61, 4.2.1.59, 2.3.1.- | ECSF_0195 or ECSF_0868 | -
EAR120x: Enoyl-[acyl-carrier-protein] reductase (NADH) (n-C12:0) | H+ + NADH + Trans-Dodec-2-enoyl-[acyl-carrier protein] => Dodecanoyl-ACP (n-C12:0ACP) + NAD+ | cytosol | 2.3.1.- | ECSF_1272 | -
3OAS140: 3-oxoacyl-[acyl-carrier-protein] synthase (n-C14:0) | Dodecanoyl-ACP (n-C12:0ACP) + H+ + Malonyl-[acyl-carrier protein] => 3-Oxotetradecanoyl-[acyl-carrier protein] + Acyl carrier protein + CO2 | cytosol | 2.3.1.86 | ECSF_2200 or ECSF_0994 | -
3OAR140: 3-oxoacyl-[acyl-carrier-protein] reductase (n-C14:0) | 3-Oxotetradecanoyl-[acyl-carrier protein] + H+ + NADPH <=> (R)-3-Hydroxytetradecanoyl-[acyl-carrier protein] + NADP+ | cytosol | 2.3.1.86, 2.3.1.-, 2.3.1.85, 1.1.1.100 | ECSF_0992 | -
3HAD140: 3-hydroxyacyl-[acyl-carrier-protein] dehydratase (n-C14:0) | (R)-3-Hydroxytetradecanoyl-[acyl-carrier protein] => H2O + Trans-Tetradec-2-enoyl-[acyl-carrier protein] | cytosol | 2.3.1.85, 2.3.1.86, 4.2.1.61, 4.2.1.59, 2.3.1.- | ECSF_0868 or ECSF_0195 | -
EAR140x: Enoyl-[acyl-carrier-protein] reductase (NADH) (n-C14:0) | H+ + NADH + Trans-Tetradec-2-enoyl-[acyl-carrier protein] => Myristoyl-ACP (n-C14:0ACP) + NAD+ | cytosol | 2.3.1.- | ECSF_1272 | -
3OAS160: 3-oxoacyl-[acyl-carrier-protein] synthase (n-C16:0) | H+ + Malonyl-[acyl-carrier protein] + Myristoyl-ACP (n-C14:0ACP) => 3-Oxohexadecanoyl-[acyl-carrier protein] + Acyl carrier protein + CO2 | cytosol | 2.3.1.86 | ECSF_2200 or ECSF_0994 | -
3OAR160: 3-oxoacyl-[acyl-carrier-protein] reductase (n-C16:0) | 3-Oxohexadecanoyl-[acyl-carrier protein] + H+ + NADPH <=> R-3-hydroxypalmitoyl-[acyl-carrier protein] + NADP+ | cytosol | 2.3.1.86, 2.3.1.-, 2.3.1.85, 1.1.1.100 | ECSF_0992 | -
3HAD160: 3-hydroxyacyl-[acyl-carrier-protein] dehydratase (n-C16:0) | R-3-hydroxypalmitoyl-[acyl-carrier protein] => H2O + Trans-Hexadec-2-enoyl-[acyl-carrier protein] | cytosol | 2.3.1.85, 2.3.1.86, 4.2.1.61, 4.2.1.59, 2.3.1.- | ECSF_0868 or ECSF_0195 | -
EAR160x: Enoyl-[acyl-carrier-protein] reductase (NADH) (n-C16:0) | H+ + NADH + Trans-Hexadec-2-enoyl-[acyl-carrier protein] => NAD+ + Palmitoyl-ACP (n-C16:0ACP) | cytosol | 1.3.1.9 | ECSF_1272 | -
3OAS180: 3-oxoacyl-[acyl-carrier-protein] synthase (n-C18:0) | H+ + Malonyl-[acyl-carrier protein] + Palmitoyl-ACP (n-C16:0ACP) => 3-Oxooctadecanoyl-[acyl-carrier protein] + Acyl carrier protein + CO2 | cytosol | 2.3.1.41 | ECSF_0994 or ECSF_2200 | -
3OAR180: 3-oxoacyl-[acyl-carrier-protein] reductase (n-C18:0) | 3-Oxooctadecanoyl-[acyl-carrier protein] + H+ + NADPH <=> (R)-3-Hydroxyoctadecanoyl-[acyl-carrier protein] + NADP+ | cytosol | 1.1.1.100 | ECSF_0992 | -
3HAD180: 3-hydroxyacyl-[acyl-carrier-protein] dehydratase (n-C18:0) | (R)-3-Hydroxyoctadecanoyl-[acyl-carrier protein] => H2O + Trans-octadec-2-enoyl-[acyl-carrier protein] | cytosol | 4.2.1.61, 4.2.1.-, 2.3.1.- | ECSF_0868 or ECSF_0195 | -
EAR180x: Enoyl-[acyl-carrier-protein] reductase (NADH) (n-C18:0) | H+ + NADH + Trans-octadec-2-enoyl-[acyl-carrier protein] => NAD+ + Octadecanoyl-ACP (n-C18:0ACP) | cytosol | 1.3.1.9 | ECSF_1272 | -
EAR180y: Enoyl-[acyl-carrier-protein] reductase (NADPH) (n-C18:0) | H+ + NADPH + Trans-octadec-2-enoyl-[acyl-carrier protein] => NADP+ + Octadecanoyl-ACP (n-C18:0ACP) | cytosol | 1.3.1.10 | ECSF_1272 | -
AACPS1: Acyl-[acyl-carrier-protein] synthetase (n-C14:0) | Acyl carrier protein + ATP + Tetradecanoate (n-C14:0) => AMP + Myristoyl-ACP (n-C14:0ACP) + Diphosphate | cytosol | 6.2.1.20 | ECSF_2651 and ECSF_0993 | -
FA140ACPHi: Fatty-acyl-ACP hydrolase | H2O + Myristoyl-ACP (n-C14:0ACP) => Acyl carrier protein + H+ + Tetradecanoate (n-C14:0) | cytosol | 3.1.2.14 | ECSF_0364 | -
AACPS2: Acyl-[acyl-carrier-protein] synthetase  (n-C14:1) | Acyl carrier protein + ATP + Tetradecenoate (n-C14:1) => AMP + Diphosphate + Cis-tetradec-7-enoyl-[acyl-carrier protein] (n-C14:1) | cytosol | 6.2.1.20 | ECSF_2651 and ECSF_0993 | -
3OAS161: 3-oxoacyl-[acyl-carrier-protein] synthase (n-C16:1) | H+ + Malonyl-[acyl-carrier protein] + Cis-tetradec-7-enoyl-[acyl-carrier protein] (n-C14:1) => 3-oxo-cis-palm-9-eoyl-[acyl-carrier protein] + Acyl carrier protein + CO2 | cytosol | 2.3.1.41 | ECSF_2200 | -
3OAR161: 3-oxoacyl-[acyl-carrier-protein] reductase (n-C16:1) | 3-oxo-cis-palm-9-eoyl-[acyl-carrier protein] + H+ + NADPH => (R)-3-hydroxy-cis-palm-9-eoyl-[acyl-carrier protein] + NADP+ | cytosol | 1.1.1.100 | ECSF_0992 | -
3HAD161: 3-hydroxyacyl-[acyl-carrier-protein] dehydratase (n-C16:1) | (R)-3-hydroxy-cis-palm-9-eoyl-[acyl-carrier protein] => H2O + Trans-3-cis-9-palmitoleoyl-[acyl-carrier protein] | cytosol | 4.2.1.61 | ECSF_0195 or ECSF_0868 | -
EAR161x: Enoyl-[acyl-carrier-protein] reductase (NADH) (n-C16:1) | H+ + NADH + Trans-3-cis-9-palmitoleoyl-[acyl-carrier protein] => Cis-hexadec-9-enoyl-[acyl-carrier protein] (n-C16:1) + NAD+ | cytosol | 1.3.1.9 | ECSF_1272 | -
3OAS181: 3-oxoacyl-[acyl-carrier-protein] synthase (n-C18:1) | H+ + Cis-hexadec-9-enoyl-[acyl-carrier protein] (n-C16:1) + Malonyl-[acyl-carrier protein] => 3-oxo-cis-vacc-11-enoyl-[acyl-carrier protein] + Acyl carrier protein + CO2 | cytosol | 2.3.1.179 | ECSF_0994 | -
3OAR181: 3-oxoacyl-[acyl-carrier-protein] reductase (n-C18:1) | 3-oxo-cis-vacc-11-enoyl-[acyl-carrier protein] + H+ + NADPH => (R)-3-hydroxy-cis-vacc-11-enoyl-[acyl-carrier protein] + NADP+ | cytosol | 1.1.1.100 | ECSF_0992 | -
3HAD181: 3-hydroxyacyl-[acyl-carrier-protein] dehydratase (n-C18:1) | (R)-3-hydroxy-cis-vacc-11-enoyl-[acyl-carrier protein] => H2O + Trans-3-cis-11-vacceoyl-[acyl-carrier protein] | cytosol | 4.2.1.61 | ECSF_0868 or ECSF_0195 | -
EAR181x: Enoyl-[acyl-carrier-protein] reductase (NADH) (n-C18:1) | H+ + NADH + Trans-3-cis-11-vacceoyl-[acyl-carrier protein] => NAD+ + Cis-octadec-11-enoyl-[acyl-carrier protein] (n-C18:1) | cytosol | 1.3.1.9 | ECSF_1272 | -
EAR181y: Enoyl-[acyl-carrier-protein] reductase (NADPH) (n-C18:1) | H+ + NADPH + Trans-3-cis-11-vacceoyl-[acyl-carrier protein] => NADP+ + Cis-octadec-11-enoyl-[acyl-carrier protein] (n-C18:1) | cytosol | 1.3.1.10 | ECSF_1272 | -
AACPS3: Acyl-[acyl-carrier-protein] synthetase  (n-C16:0) | Acyl carrier protein + ATP + Hexadecanoate (n-C16:0) => AMP + Palmitoyl-ACP (n-C16:0ACP) + Diphosphate | cytosol | 6.2.1.20 | ECSF_2651 and ECSF_0993 | -
FA160ACPHi: Fatty-acyl-ACP hydrolase | H2O + Palmitoyl-ACP (n-C16:0ACP) => Acyl carrier protein + H+ + Hexadecanoate (n-C16:0) | cytosol | 3.1.2.14 | ECSF_0364 | -
AACPS4: Acyl-[acyl-carrier-protein] synthetase  (n-C16:1) | Acyl carrier protein + ATP + Hexadecenoate (n-C16:1) => AMP + Cis-hexadec-9-enoyl-[acyl-carrier protein] (n-C16:1) + Diphosphate | cytosol | - | ECSF_2651 and ECSF_0993 | -
FA161ACPHi: Fatty-acyl-ACP hydrolase | H2O + Cis-hexadec-9-enoyl-[acyl-carrier protein] (n-C16:1) => Acyl carrier protein + H+ + Hexadecenoate (n-C16:1) | cytosol | 3.1.2.14 | ECSF_0364 | -
AACPS5: Acyl-[acyl-carrier-protein] synthetase  (n-C18:1) | Acyl carrier protein + ATP + Octadecenoate (n-C18:1) => AMP + Cis-octadec-11-enoyl-[acyl-carrier protein] (n-C18:1) + Diphosphate | cytosol | - | ECSF_2651 and ECSF_0993 | -
AACPS6: Acyl-[acyl-carrier-protein] synthetase  (n-C18:0) | Acyl carrier protein + ATP + Octadecanoate (n-C18:0) => AMP + Octadecanoyl-ACP (n-C18:0ACP) + Diphosphate | cytosol | 6.2.1.20 | ECSF_2651 and ECSF_0993 | -
AACPS7: Acyl-[acyl-carrier-protein] synthetase  (n-C12:0) | Acyl carrier protein + ATP + Dodecanoate (n-C12:0) => AMP + Dodecanoyl-ACP (n-C12:0ACP) + Diphosphate | cytosol | 6.2.1. | ECSF_2651 and ECSF_0993 | -
FA120ACPHi: Fatty-acyl-ACP hydrolase | Dodecanoyl-ACP (n-C12:0ACP) + H2O => Acyl carrier protein + Dodecanoate (n-C12:0) + H+ | cytosol | 3.1.2.21 | ECSF_0364 | -
AACPS8: Acyl-[acyl-carrier-protein] synthetase  (n-C10:0) | Acyl carrier protein + ATP + Decanoate (n-C10:0) => AMP + Decanoyl-ACP (n-C10:0ACP) + Diphosphate | cytosol | 6.2.1.20 | ECSF_2651 and ECSF_0993 | -
FA100ACPHi: Fatty-acyl-ACP hydrolase | Decanoyl-ACP (n-C10:0ACP) + H2O => Acyl carrier protein + Decanoate (n-C10:0) + H+ | cytosol | 3.1.2.21 | ECSF_0364 | -
AACPS9: Acyl-[acyl-carrier-protein] synthetase  (n-C8:0) | Acyl carrier protein + ATP + Octanoate (n-C8:0) => AMP + Octanoyl-ACP (n-C8:0ACP) + Diphosphate | cytosol | 6.2.1. | ECSF_2651 and ECSF_0993 | -
FA80ACPHi: Fatty-acyl-ACP hydrolase | H2O + Octanoyl-ACP (n-C8:0ACP) => Acyl carrier protein + H+ + Octanoate (n-C8:0) | cytosol | 3.1.2.21 | ECSF_0364 | -
EAR161y: Enoyl-[acyl-carrier-protein] reductase (NADPH) (n-C16:1) | H+ + NADPH + Trans-3-cis-9-palmitoleoyl-[acyl-carrier protein] => Cis-hexadec-9-enoyl-[acyl-carrier protein] (n-C16:1) + NADP+ | cytosol | 1.3.1.10 | ECSF_1272 | -
FA141ACPHi: Fatty-acyl-ACP hydrolase | H2O + Cis-tetradec-7-enoyl-[acyl-carrier protein] (n-C14:1) => Acyl carrier protein + H+ + Tetradecenoate (n-C14:1) | cytosol | 3.1.2.14 | ECSF_0364 | -
EAR160y: Enoyl-[acyl-carrier-protein] reductase (NADPH) (n-C16:0) | H+ + NADPH + Trans-Hexadec-2-enoyl-[acyl-carrier protein] => NADP+ + Palmitoyl-ACP (n-C16:0ACP) | cytosol | 1.3.1.10 | ECSF_1272 | -
EAR140y: Enoyl-[acyl-carrier-protein] reductase (NADPH) (n-C14:0) | H+ + NADPH + Trans-Tetradec-2-enoyl-[acyl-carrier protein] => Myristoyl-ACP (n-C14:0ACP) + NADP+ | cytosol | 2.3.1.86 | ECSF_1272 | -
EAR120y: Enoyl-[acyl-carrier-protein] reductase (NADPH) (n-C12:0) | H+ + NADPH + Trans-Dodec-2-enoyl-[acyl-carrier protein] => Dodecanoyl-ACP (n-C12:0ACP) + NADP+ | cytosol | 2.3.1.86 | ECSF_1272 | -
EAR100y: Enoyl-[acyl-carrier-protein] reductase (NADPH) (n-C10:0) | H+ + NADPH + Trans-Dec-2-enoyl-[acyl-carrier protein] => Decanoyl-ACP (n-C10:0ACP) + NADP+ | cytosol | 2.3.1.86 | ECSF_1272 | -
T2DECAI: Trans-2-decenoyl-ACP isomerase | Trans-Dec-2-enoyl-[acyl-carrier protein] <=> Cis-dec-3-enoyl-[acyl-carrier protein] (n-C10:1) | cytosol | - | ECSF_0868 | -
3OAS121: 3-oxoacyl-[acyl-carrier-protein] synthase (n-C12:1) | Cis-dec-3-enoyl-[acyl-carrier protein] (n-C10:1) + H+ + Malonyl-[acyl-carrier protein] => 3-oxo-cis-dodec-5-enoyl-[acyl-carrier protein] + Acyl carrier protein + CO2 | cytosol | 2.3.1.41 | ECSF_2200 | -
3OAR121: 3-oxoacyl-[acyl-carrier-protein] reductase (n-C12:1) | 3-oxo-cis-dodec-5-enoyl-[acyl-carrier protein] + H+ + NADPH => (R)-3-hydroxy-cis-dodec-5-enoyl-[acyl-carrier protein] + NADP+ | cytosol | 1.1.1.100 | ECSF_0992 | -
3HAD121: 3-hydroxyacyl-[acyl-carrier-protein] dehydratase (n-C12:1) | (R)-3-hydroxy-cis-dodec-5-enoyl-[acyl-carrier protein] => H2O + Trans-3-cis-5-dodecenoyl-[acyl-carrier protein] | cytosol | 4.2.1.61 | ECSF_0195 or ECSF_0868 | -
EAR121x: Enoyl-[acyl-carrier-protein] reductase (NADH) (n-C12:1) | H+ + NADH + Trans-3-cis-5-dodecenoyl-[acyl-carrier protein] => Cis-dodec-5-enoyl-[acyl-carrier protein] (n-C12:1) + NAD+ | cytosol | 1.3.1.9 | ECSF_1272 | -
3OAS141: 3-oxoacyl-[acyl-carrier-protein] synthase (n-C14:1) | Cis-dodec-5-enoyl-[acyl-carrier protein] (n-C12:1) + H+ + Malonyl-[acyl-carrier protein] => 3-oxo-cis-myristol-7-eoyl-[acyl-carrier protein] + Acyl carrier protein + CO2 | cytosol | 2.3.1.41 | ECSF_2200 | -
3OAR141: 3-oxoacyl-[acyl-carrier-protein] reductase (n-C14:1) | 3-oxo-cis-myristol-7-eoyl-[acyl-carrier protein] + H+ + NADPH => (R)-3-hydroxy-cis-myristol-7-eoyl-[acyl-carrier protein] + NADP+ | cytosol | 1.1.1.100 | ECSF_0992 | -
3HAD141: 3-hydroxyacyl-[acyl-carrier-protein] dehydratase (n-C14:1) | (R)-3-hydroxy-cis-myristol-7-eoyl-[acyl-carrier protein] => H2O + Trans-3-cis-7-myristoleoyl-[acyl-carrier protein] | cytosol | 4.2.1.61 | ECSF_0868 or ECSF_0195 | -
EAR141x: Enoyl-[acyl-carrier-protein] reductase (NADH) (n-C14:1) | H+ + NADH + Trans-3-cis-7-myristoleoyl-[acyl-carrier protein] => NAD+ + Cis-tetradec-7-enoyl-[acyl-carrier protein] (n-C14:1) | cytosol | 1.3.1.9 | ECSF_1272 | -
EAR141y: Enoyl-[acyl-carrier-protein] reductase (NADPH) (n-C14:1) | H+ + NADPH + Trans-3-cis-7-myristoleoyl-[acyl-carrier protein] => NADP+ + Cis-tetradec-7-enoyl-[acyl-carrier protein] (n-C14:1) | cytosol | 1.3.1.10 | ECSF_1272 | -
EAR121y: Enoyl-[acyl-carrier-protein] reductase (NADPH) (n-C12:1) | H+ + NADPH + Trans-3-cis-5-dodecenoyl-[acyl-carrier protein] => Cis-dodec-5-enoyl-[acyl-carrier protein] (n-C12:1) + NADP+ | cytosol | 1.3.1.10 | ECSF_1272 | -
EAR80y: Enoyl-[acyl-carrier-protein] reductase (NADPH) (n-C8:0) | H+ + NADPH + Trans-Oct-2-enoyl-[acyl-carrier protein] => NADP+ + Octanoyl-ACP (n-C8:0ACP) | cytosol | 2.3.1.86 | ECSF_1272 | -
EAR60y: Enoyl-[acyl-carrier-protein] reductase (NADPH) (n-C6:0) | H+ + NADPH + Trans-Hex-2-enoyl-[acyl-carrier protein] => Hexanoyl-ACP (n-C6:0ACP) + NADP+ | cytosol | 2.3.1.86 | ECSF_1272 | -
EAR40y: Enoyl-[acyl-carrier-protein] reductase (NADPH) (n-C4:0) | But-2-enoyl-[acyl-carrier protein] + H+ + NADPH => Butyryl-ACP (n-C4:0ACP) + NADP+ | cytosol | 2.3.1.86 | ECSF_1272 | -
ALAALAr: D-alanine-D-alanine ligase (reversible) | 2 D-Alanine + ATP <=> ADP + D-Alanyl-D-alanine + H+ + Phosphate | cytosol | 6.3.2.4 | ECSF_0342 or ECSF_0102 | -
UGMDDS: UDP-N-acetylmuramoyl-L-alanyl-D-glutamyl-meso-2,6-diaminopimeloyl-D-alanyl-D-alanine synthetase | D-Alanyl-D-alanine + ATP + UDP-N-acetylmuramoyl-L-alanyl-D-gamma-glutamyl-meso-2,6-diaminopimelate => ADP + H+ + Phosphate + UDP-N-acetylmuramoyl-L-alanyl-D-glutamyl-meso-2,6-diaminopimeloyl-D-alanyl-D-alanine | cytosol | 6.3.2.10 | ECSF_0096 | -
PAPPT3: Phospho-N-acetylmuramoyl-pentapeptide-transferase (meso-2,6-diaminopimelate) | Undecaprenyl phosphate + UDP-N-acetylmuramoyl-L-alanyl-D-glutamyl-meso-2,6-diaminopimeloyl-D-alanyl-D-alanine => Undecaprenyl-diphospho-N-acetylmuramoyl-L-alanyl-D-glutamyl-meso-2,6-diaminopimeloyl-D-alanyl-D-alanine + UMP | cytosol | 2.7.8.13 | ECSF_0097 | -
UAGPT3: UDP-N-acetylglucosamine-N-acetylmuramyl-(pentapeptide)pyrophosphoryl-undecaprenol N-acetylglucosamine transferase | UDP-N-acetyl-D-glucosamine + Undecaprenyl-diphospho-N-acetylmuramoyl-L-alanyl-D-glutamyl-meso-2,6-diaminopimeloyl-D-alanyl-D-alanine => H+ + Undecaprenyl-diphospho-N-acetylmuramoyl-(N-acetylglucosamine)-L-ala-D-glu-meso-2,6-diaminopimeloyl-D-ala-D-ala + UDP | cytosol | 2.4.1.227 | ECSF_0100 | -
FACOAL140t2pp: Fatty-acid-CoA ligase (tetradecanoate transport via vectoral Co-A coupling) | ATP [cytosol] + CoA [cytosol] + H+ [periplasm] + Tetradecanoate (n-C14:0) [periplasm] => AMP [cytosol] + H+ [cytosol] + Diphosphate [cytosol] + Tetradecanoyl-CoA (n-C14:0CoA) [cytosol] | several | - | ECSF_1561 or ECSF_1661 | -
FACOAE140: Fatty-acid-CoA thioesterase (tetradecanoate) | H2O + Tetradecanoyl-CoA (n-C14:0CoA) => CoA + H+ + Tetradecanoate (n-C14:0) | cytosol | 3.1.2.2 | ECSF_0413 | -
ETHAAL: Ethanolamine ammonia-lyase | Ethanolamine => Acetaldehyde + Ammonium | cytosol | 4.3.1.7 | ECSF_2301 and ECSF_2302 | -
FACOAL141t2pp: Fatty-acid-CoA ligase (tetradecenoate transport via vectoral Co-A coupling) | ATP [cytosol] + CoA [cytosol] + H+ [periplasm] + Tetradecenoate (n-C14:1) [periplasm] => AMP [cytosol] + H+ [cytosol] + Diphosphate [cytosol] + Tetradecenoyl-CoA (n-C14:1CoA) [cytosol] | several | - | ECSF_1561 or ECSF_1661 | -
FACOAE141: Fatty-acid-CoA thioesterase (tetradecenoate) | H2O + Tetradecenoyl-CoA (n-C14:1CoA) => CoA + H+ + Tetradecenoate (n-C14:1) | cytosol | - | ECSF_0413 | -
FACOAL160t2pp: Fatty-acid-CoA ligase (hexadecanoate transport via vectoral Co-A coupling) | ATP [cytosol] + CoA [cytosol] + H+ [periplasm] + Hexadecanoate (n-C16:0) [periplasm] => AMP [cytosol] + H+ [cytosol] + Palmitoyl-CoA (n-C16:0CoA) [cytosol] + Diphosphate [cytosol] | several | - | ECSF_1561 or ECSF_1661 | -
FACOAE160: Fatty-acid-CoA thioesterase (hexadecanoate) | H2O + Palmitoyl-CoA (n-C16:0CoA) => CoA + H+ + Hexadecanoate (n-C16:0) | cytosol | 3.1.2.22, 3.1.2.2 | ECSF_0413 | -
FACOAL161t2pp: Fatty-acid-CoA ligase (hexadecenoate transport via vectoral Co-A coupling) | ATP [cytosol] + CoA [cytosol] + H+ [periplasm] + Hexadecenoate (n-C16:1) [periplasm] => AMP [cytosol] + H+ [cytosol] + Hexadecenoyl-CoA (n-C16:1CoA) [cytosol] + Diphosphate [cytosol] | several | - | ECSF_1661 or ECSF_1561 | -
FACOAE161: Fatty-acid-CoA thioesterase (hexadecenoate) | H2O + Hexadecenoyl-CoA (n-C16:1CoA) => CoA + H+ + Hexadecenoate (n-C16:1) | cytosol | - | ECSF_0413 | -
FACOAL100t2pp: Fatty-acid-CoA ligase (decanoate transport via vectoral Co-A coupling) | ATP [cytosol] + CoA [cytosol] + Decanoate (n-C10:0) [periplasm] + H+ [periplasm] => AMP [cytosol] + Decanoyl-CoA (n-C10:0CoA) [cytosol] + H+ [cytosol] + Diphosphate [cytosol] | several | - | ECSF_1661 or ECSF_1561 | -
FACOAE100: Fatty-acid-CoA thioesterase (decanoate) | Decanoyl-CoA (n-C10:0CoA) + H2O => CoA + Decanoate (n-C10:0) + H+ | cytosol | 3.1.2.2 | ECSF_0413 | -
FACOAL120t2pp: Fatty-acid-CoA ligase (dodecanoate transport via vectoral Co-A coupling) | ATP [cytosol] + CoA [cytosol] + Dodecanoate (n-C12:0) [periplasm] + H+ [periplasm] => AMP [cytosol] + Dodecanoyl-CoA (n-C12:0CoA) [cytosol] + H+ [cytosol] + Diphosphate [cytosol] | several | - | ECSF_1561 or ECSF_1661 | -
FACOAE120: Fatty-acid-CoA thioesterase (dodecanoate) | Dodecanoyl-CoA (n-C12:0CoA) + H2O => CoA + Dodecanoate (n-C12:0) + H+ | cytosol | 3.1.2.2 | ECSF_0413 | -
FACOAL180t2pp: Fatty-acid-CoA ligase (octadecanoate transport via vectoral Co-A coupling) | ATP [cytosol] + CoA [cytosol] + H+ [periplasm] + Octadecanoate (n-C18:0) [periplasm] => AMP [cytosol] + H+ [cytosol] + Diphosphate [cytosol] + Stearoyl-CoA (n-C18:0CoA) [cytosol] | several | - | ECSF_1561 or ECSF_1661 | -
FACOAE180: Fatty-acid-CoA thioesterase (octadecanoate) | H2O + Stearoyl-CoA (n-C18:0CoA) => CoA + H+ + Octadecanoate (n-C18:0) | cytosol | 3.1.2.2 | ECSF_0413 | -
G1PACT: Glucosamine-1-phosphate N-acetyltransferase | Acetyl-CoA + D-Glucosamine 1-phosphate => N-Acetyl-D-glucosamine 1-phosphate + CoA + H+ | cytosol | 2.3.1.4, 2.3.1.157 | ECSF_3578 | -
UAGDP: UDP-N-acetylglucosamine diphosphorylase | N-Acetyl-D-glucosamine 1-phosphate + H+ + UTP => Diphosphate + UDP-N-acetyl-D-glucosamine | cytosol | 2.7.7.23 | ECSF_3578 | -
ACGAMT: UDP-N-acetylglucosamine:undecaprenylphosphate N-acetylglucosamine -1-phosphate transferase | UDP-N-acetyl-D-glucosamine + Undecaprenyl phosphate => UMP + Undecaprenyl diphospho N-acetyl-glucosamine | cytosol | - | ECSF_3624 | -
ACMAMUT: UDP-N-acetyl-D-mannosaminuronic acid transferase | UDP-N-acetyl-D-mannosaminouronate + Undecaprenyl diphospho N-acetyl-glucosamine => H+ + UDP + Undecaprenyl-diphospho-N-acetylglucosamine-N-acetylmannosaminuronate | cytosol | 2.4.1.180 | ECSF_3635 | -
AADDGT: DTDP-N-4-acetamido-4,6-dideoxy-D-galactose transferase | DTDP-4-acetamido-4,6-dideoxy-D-galactose + Undecaprenyl-diphospho-N-acetylglucosamine-N-acetylmannosaminuronate => DTDP + H+ + Undecaprenyl-diphospho N-acetylglucosamine-N-acetylmannosaminuronate-N-acetamido-4,6-dideoxy-D-galactose | cytosol | 2.4.1.325 | ECSF_3633 | -
UAG2E: UDP-N-acetylglucosamine 2-epimerase | UDP-N-acetyl-D-glucosamine <=> UDP-N-acetyl-D-mannosamine | cytosol | 5.1.3.14 | ECSF_3626 | -
UACMAMO: UDP-N-acetyl-D-mannosamine oxidoreductase | H2O + 2 NAD+ + UDP-N-acetyl-D-mannosamine => 3 H+ + 2 NADH + UDP-N-acetyl-D-mannosaminouronate | cytosol | 1.1.1.336 | ECSF_3627 | -
UAGCVT: UDP-N-acetylglucosamine 1-carboxyvinyltransferase | Phosphoenolpyruvate + UDP-N-acetyl-D-glucosamine => Phosphate + UDP-N-acetyl-3-O-(1-carboxyvinyl)-D-glucosamine | cytosol | 2.5.1.7 | ECSF_3021 | -
UAPGR: UDP-N-acetylenolpyruvoylglucosamine reductase | H+ + NADPH + UDP-N-acetyl-3-O-(1-carboxyvinyl)-D-glucosamine => NADP+ + UDP-N-acetylmuramate | cytosol | 1.3.1.98 | ECSF_3831 | -
UAMAS: UDP-N-acetylmuramoyl-L-alanine synthetase | L-Alanine + ATP + UDP-N-acetylmuramate => ADP + H+ + Phosphate + UDP-N-acetylmuramoyl-L-alanine | cytosol | 6.3.2.8 | ECSF_0101 | -
UAMAGS: UDP-N-acetylmuramoyl-L-alanyl-D-glutamate synthetase | ATP + D-Glutamate + UDP-N-acetylmuramoyl-L-alanine => ADP + H+ + Phosphate + UDP-N-acetylmuramoyl-L-alanyl-D-glutamate | cytosol | 6.3.2.9 | ECSF_0098 | -
UAAGDS: UDP-N-acetylmuramoyl-L-alanyl-D-glutamyl-meso-2,6-diaminopimelate synthetase | Meso-2,6-Diaminoheptanedioate + ATP + UDP-N-acetylmuramoyl-L-alanyl-D-glutamate => ADP + H+ + Phosphate + UDP-N-acetylmuramoyl-L-alanyl-D-gamma-glutamyl-meso-2,6-diaminopimelate | cytosol | 6.3.2.13 | ECSF_0095 | -
G1PTT: Glucose-1-phosphate thymidylyltransferase | DTTP + D-Glucose 1-phosphate + H+ => DTDPglucose + Diphosphate | cytosol | 2.7.7.24 | ECSF_1928 or ECSF_3629 | -
TDPGDH: DTDPglucose 4,6-dehydratase | DTDPglucose => DTDP-4-dehydro-6-deoxy-D-glucose + H2O | cytosol | 4.2.1.46 | ECSF_3628 or ECSF_1930 | -
TDPAGTA: DTDP-4-amino-4,6-dideoxy-D-glucose transaminase | DTDP-4-dehydro-6-deoxy-D-glucose + L-Glutamate => 2-Oxoglutarate + DTDP-4-amino-4,6-dideoxy-D-galactose | cytosol | 2.6.1.59 | ECSF_3631 | -
TDPADGAT: DTDP-4-amino-4,6-dideoxy-D-glucose acetyltransferase | Acetyl-CoA + DTDP-4-amino-4,6-dideoxy-D-galactose => CoA + DTDP-4-acetamido-4,6-dideoxy-D-galactose + H+ | cytosol | 2.3.1.210 | ECSF_3630 | -
TDPDRE: DTDP-4-dehydrorhamnose 3,5-epimerase | DTDP-4-dehydro-6-deoxy-D-glucose => DTDP-4-dehydro-6-deoxy-L-mannose | cytosol | 5.1.3.13 | ECSF_1927 | -
TDPDRR: DTDP-4-dehydrorhamnose reductase | DTDP-4-dehydro-6-deoxy-L-mannose + H+ + NADPH => DTDP-L-rhamnose + NADP+ | cytosol | 1.1.1.133 | ECSF_1929 | -
FACOAL181t2pp: Fatty-acid-CoA ligase (octadecenoate transport via vectoral Co-A coupling) | ATP [cytosol] + CoA [cytosol] + H+ [periplasm] + Octadecenoate (n-C18:1) [periplasm] => AMP [cytosol] + H+ [cytosol] + Octadecenoyl-CoA (n-C18:1CoA) [cytosol] + Diphosphate [cytosol] | several | - | ECSF_1661 or ECSF_1561 | -
FACOAE181: Fatty-acid-CoA thioesterase (octadecenoate) | H2O + Octadecenoyl-CoA (n-C18:1CoA) => CoA + H+ + Octadecenoate (n-C18:1) | cytosol | - | ECSF_0413 | -
FACOAL60t2pp: Fatty-acid-CoA ligase (hexanoate transport via vectoral Co-A coupling) | ATP [cytosol] + CoA [cytosol] + H+ [periplasm] + Hexanoate (n-C6:0) [periplasm] => AMP [cytosol] + H+ [cytosol] + Hexanoyl-CoA (n-C6:0CoA) [cytosol] + Diphosphate [cytosol] | several | - | ECSF_1661 or ECSF_1561 | -
FACOAE60: Fatty-acid-CoA thioesterase (hexanoate) | H2O + Hexanoyl-CoA (n-C6:0CoA) => CoA + H+ + Hexanoate (n-C6:0) | cytosol | - | ECSF_0413 | -
FACOAL80t2pp: Fatty-acid-CoA ligase (octanoate transport via vectoral Co-A coupling) | ATP [cytosol] + CoA [cytosol] + H+ [periplasm] + Octanoate (n-C8:0) [periplasm] => AMP [cytosol] + H+ [cytosol] + Octanoyl-CoA (n-C8:0CoA) [cytosol] + Diphosphate [cytosol] | several | - | ECSF_1661 or ECSF_1561 | -
FACOAE80: Fatty-acid-CoA thioesterase (octanoate) | H2O + Octanoyl-CoA (n-C8:0CoA) => CoA + H+ + Octanoate (n-C8:0) | cytosol | - | ECSF_0413 | -
GALUi: UTP-glucose-1-phosphate uridylyltransferase (irreversible) | D-Glucose 1-phosphate + H+ + UTP => Diphosphate + UDPglucose | cytosol | 2.7.7.9, 2.7.7.64 | ECSF_1217 | -
UDPGD: UDPglucose 6-dehydrogenase | H2O + 2 NAD+ + UDPglucose => 3 H+ + 2 NADH + UDP-D-glucuronate | cytosol | 1.1.1.22 | ECSF_1918 | -
GF6PTA: Glutamine-fructose-6-phosphate transaminase | D-Fructose 6-phosphate + L-Glutamine => D-Glucosamine 6-phosphate + L-Glutamate | cytosol | 2.6.1.16 | ECSF_3577 | -
PGAMT: Phosphoglucosamine mutase | D-Glucosamine 1-phosphate <=> D-Glucosamine 6-phosphate | cytosol | 5.4.2.10 | ECSF_3008 | -
GLUR: Glutamate racemase | D-Glutamate <=> L-Glutamate | cytosol | 5.1.1.3 | ECSF_3830 | -
MI1PP: Myo-inositol 1-phosphatase | H2O + 1D-myo-Inositol 1-phosphate => Myo-Inositol + Phosphate | cytosol | 3.1.3.25 | ECSF_2377 | -
UDCPDP: Undecaprenyl-diphosphatase | H2O + Undecaprenyl diphosphate => H+ + Phosphate + Undecaprenyl phosphate | cytosol | - | ECSF_0766 or ECSF_1260 or ECSF_2901 | -
UPLA4NT: Undecaprenyl phosphate 4-amino-4-deoxy L-arabinose synthase | Undecaprenyl phosphate + Uridine 5''-diphospho-{beta}-4-deoxy-4-amino-L-arabinose => Undecaprenyl phosphate-4-amino-4-deoxy-L-arabinose + UDP | cytosol | - | ECSF_2134 | -
UDCPDPpp: Undecaprenyl-diphosphatase (periplasm) | H2O + Undecaprenyl diphosphate => H+ + Phosphate + Undecaprenyl phosphate | periplasm | - | ECSF_1260 or ECSF_2901 or ECSF_0766 | -
UDPGALM: UDPgalactopyranose mutase | UDPgalactose => UDP-D-galacto-1,4-furanose | cytosol | 5.4.99.9 | ECSF_1925 | -
GDMANE: GDP-4-dehydro-6-deoxy-D-mannose epimerase | GDP-4-dehydro-6-deoxy-D-mannose => GDP-4-oxo-L-fucose | cytosol | 5 | ECSF_1941 | -
GOFUCR: GDP-4-oxo-L-fucose reductase | GDP-4-oxo-L-fucose + H+ + NADPH => GDP-L-fucose + NADP+ | cytosol | 1.1.1.271 | ECSF_1941 | -
GDPMNH: GDP-mannose mannosyl hydrolase | GDP-D-mannose + H2O => GDP + H+ + D-Mannose | cytosol | - | ECSF_1940 | -
GDPMNP: GDP-mannose phyrophosphatase | GDP-D-mannose + H2O => GMP + 2 H+ + D-Mannose 1-phosphate | cytosol | 3.6.1.-, 3.6.1.21 | ECSF_2319 | -
MAN1PT2: Mannose-1-phosphate guanylyltransferase (GDP) | GDP + H+ + D-Mannose 1-phosphate => GDP-D-mannose + Phosphate | cytosol | 2.7.7.22 | ECSF_1938 | -
GMAND: GDP-D-mannose dehydratase | GDP-D-mannose => GDP-4-dehydro-6-deoxy-D-mannose + H2O | cytosol | 4.2.1.47 | ECSF_1942 | -

Genes: ECSF_2200, ECSF_0994, ECSF_0868, ECSF_0195, ECSF_2651, ECSF_0993, ECSF_0992, ECSF_3633, ECSF_3624, ECSF_3635, ECSF_0342, ECSF_0102, ECSF_1272, ECSF_1561, ECSF_1661, ECSF_2301, ECSF_2302, ECSF_0364, ECSF_0413, ECSF_3578, ECSF_1928, ECSF_3629, ECSF_1217, ECSF_1941, ECSF_1940, ECSF_2319, ECSF_3577, ECSF_3830, ECSF_1942, ECSF_1938, ECSF_2377, ECSF_0097, ECSF_3008, ECSF_3630, ECSF_3631, ECSF_1927, ECSF_1929, ECSF_3628, ECSF_1930, ECSF_0095, ECSF_3627, ECSF_3626, ECSF_3021, ECSF_0100, ECSF_0098, ECSF_0101, ECSF_3831, ECSF_0766, ECSF_1260, ECSF_2901, ECSF_1925, ECSF_1918, ECSF_0096, ECSF_2134